Hydrogen sulfide biosynthesis in Chaetomium globosum (strain ATCC 6205 / CBS 148.51 / DSM 1962 / NBRC 6347 / NRRL 1970) (Soil fungus)

Class: Sulfur metabolism

Sub-pathway: sulfite from sulfate
Step 1 of 3: Sulfate adenylyltransferase, gene MET3, UniProt Q2H454, EC 2.7.7.4
  sulfate + ATP + H(+) = adenosine 5'-phosphosulfate + diphosphate [RHEA:18133]
  Regulation: Allosterically inhibited by 3'-phosphoadenosine 5'-phosphosulfate (PAPS).
  Location: Cytoplasm
  Function: Catalyzes the first intracellular reaction of sulfate assimilation, forming adenosine-5'-phosphosulfate (APS) from inorganic sulfate and ATP. Plays an important role in sulfate activation as a component of the biosynthesis pathway of sulfur-containing amino acids.
  Evidence for the pathway: by sequence model
